Organism: Homo sapiens

Receptors in cell-cell communication lists:
- ESR2 (Estrogen receptor beta): listed by MetaLinksDB; metabolite binding; score 895; metabolite activation

Ligand: 5alpha-Androstane-3beta,17beta-diol